retinoschisin
KEGG ortholog K25729
Symbol: RS1

Diseases:
Retinoschisis (H02475)

Functional classification:
KEGG Orthology (KO) > Not Included in Pathway or Brite > Unclassified: signaling and cellular processes > Signaling proteins

Genes in model organisms:
Homo sapiens (human): RS1
Mus musculus (house mouse): Rs1
Rattus norvegicus (rat): Rs1
Danio rerio (zebrafish): rs1a, rs1b

Cross-references:
GO: 0043325 0001786
TC: 8.A.154.1.1

References:
Kotova S et al. Retinoschisin (RS1) interacts with negatively charged lipid bilayers in the presence of Ca2+: an atomic force microscopy study. Biochemistry 49:7023-32 (2010) PMID:20677810
Vijayasarathy C et al. Retinoschisin is a peripheral membrane protein with affinity for anionic phospholipids and affected by divalent cations. Invest Ophthalmol Vis Sci 48:991-1000 (2007) PMID:17325137
